SRSF7 (Homo sapiens): relations recorded in Comparative Toxicogenomics Database
Pathway Commons computed the links between genes from records about chemicals. Many just mean that two genes share a chemical or a treatment in the cited papers.

SRSF7 has its expression controlled by FGF2 [PMID 37664457]; NOG [PMID 27188386]; PIK3CA [PMID 20453058].
SRSF7 has its state changed by AQP7 [PMID 11972053, 32406909]; AQP9 [PMID 11972053, 19341753, 32406909]; AS3MT [PMID 28537708, 32406909]; CTSL [PMID 23968587, 32406909]; DYRK2; GSTO1 [PMID 16930657, 32406909]; PNP [PMID 12928150, 19248796, 32406909]; SLCO1B1 [PMID 16479312, 32406909].
SRSF7 is affected by 17beta-estradiol [PMID 20823114, 31614463]; 2,2',4,4'-Tetrabromodiphenyl ether [PMID 31675489]; 2,3-dimethoxynaphthalene-1,4-dione [PMID 17547211]; 2,4,6-tribromophenol [PMID 31675489]; 2,4-dibromophenyl 2,4,6-tribromophenyl ether [PMID 31675489]; 2-amino-14,16-dimethyloctadecan-3-ol [PMID 32044396]; 2-methylcholine [PMID 21179406]; 3',5'-cyclic UMP; 3,3',5,5'-tetrabromobisphenol A [PMID 31675489]; 5-azacytidine [PMID 20823114]; Arsenic Trioxide [PMID 25419056]; Copper [PMID 20971185]; Delta(9)-tetrahydrocannabinol [PMID 18454173]; FR900359 [PMID 37730182]; Gold [PMID 25523186]; Mercury [PMID 17547211]; N(alpha)-methyl-L-tryptophan [PMID 31054353]; N-methyl-N'-nitro-N-nitrosoguanidine [PMID 12634122]; Selenium [PMID 19244175]; Vincristine [PMID 23649840]; Vitamin E [PMID 19244175]; Yessotoxin [PMID 30679557]; afimoxifene [PMID 21233418]; aflatoxin B1 [PMID 22100608]; alpha phellandrene [PMID 25075043].
SRSF7 is affected by aristolochic acid A [PMID 33212167]; arsenite(3-) [PMID 23974009, 32406909]; atrazine [PMID 22378314]; beauvericin [PMID 32407736]; benzo[a]pyrene [PMID 20064835, 27901495]; benzo[a]pyrene diol epoxide I [PMID 19150397]; bisphenol A [PMID 29275510, 31675489, 32145629]; bucladesine [PMID 20823114]; cadmium atom [PMID 16439709, 35301059]; caffeine [PMID 35688186]; chromium atom [PMID 17547211]; clozapine [PMID 34122009]; cobalt dichloride [PMID 19320972, 19376846]; copper(II) sulfate [PMID 19549813]; cyclosporin A [PMID 25562108]; decabromodiphenyl ether [PMID 31675489]; dicrotophos [PMID 28302478]; diethylstilbestrol [PMID 36621641]; dioxygen [PMID 24236059]; disodium selenite [PMID 18175754]; diuron [PMID 35967413]; dorsomorphin [PMID 27188386]; enniatin [PMID 32407736]; estrogen [PMID 21233418]; hydrogen peroxide [PMID 20044591, 34581912].
SRSF7 is affected by ivermectin [PMID 32959892]; medroxyprogesterone acetate [PMID 20823114]; methyl methanesulfonate [PMID 23649840]; methylmercury chloride [PMID 23179753, 28001369]; paracetamol [PMID 17562736, 21420995]; phenobarbital [PMID 19159669, 23091169]; phenylmercury acetate [PMID 26272509, 27188386]; piroxicam [PMID 21858171]; polycyclic arene [PMID 22579512]; potassium dichromate [PMID 17547211]; quercetin [PMID 21632981]; raloxifene hydrochloride [PMID 16497877]; ribonucleotide; rigosertib [PMID 22351695]; rotenone [PMID 33512557]; sunitinib [PMID 31533062]; thapsigargin [PMID 22378314]; trichostatin A [PMID 24935251, 28542535]; tunicamycin [PMID 22378314]; urethane [PMID 28818685]; valproic acid [PMID 20546886, 22083351, 23179753, 25979313, 27188386, 29154799]; vorinostat [PMID 22083351]; zinc sulfate [PMID 25162517].
SRSF7 is in a complex with G3BP1.